Reactions and enzymes of one metabolic pathway
1. (2E,6E)-farnesyl diphosphate = (3E,6E)-alpha-farnesene + diphosphate
   enzyme: alpha-farnesene synthase (EC 4.2.3.46) [Arabidopsis thaliana TPS02, TPS03]
   note: natural substrates
   ids: KEGG R08696; MetaCyc RXN-8574; SABIO-RK 13255; BRENDA BR49095
2. (2E,6E)-farnesyl diphosphate = (E)-beta-farnesene + diphosphate
   enzyme: beta-farnesene synthase (EC 4.2.3.47) [Arabidopsis thaliana BS]
   note: natural substrates
   ids: KEGG R08695; MetaCyc RXN-8422; SABIO-RK 15498; BRENDA BR49217
3. farnesyl diphosphate = (Z,E)-alpha-farnesene + diphosphate
   enzyme:  (EC 4.2.3); alpha-farnesene synthase (EC 4.2.3.46) [Arabidopsis thaliana TPS02, TPS03]
   note: natural substrates
   ids: MetaCyc RXN-8931; BRENDA BS398876
Gene names in square brackets are Swiss-Prot proteins with that EC number.

Pathway: farnesene biosynthesis (MetaCyc pathway; reactions matched in BKMS-react)